Tetradecanoylphorbol Acetate (part 14 of 18)
Oryctolagus cuniculus, Comparative Toxicogenomics Database, MeSH D013755

- [Tetradecanoylphorbol Acetate co-treated with Ionomycin] results in decreased expression of RIGI mRNA (PMID 25613284)
- [Tetradecanoylphorbol Acetate co-treated with Ionomycin] results in decreased expression of RILP mRNA (PMID 25613284)
- [Tetradecanoylphorbol Acetate co-treated with Ionomycin] affects the expression of RILPL1 mRNA (PMID 25613284)
- [Tetradecanoylphorbol Acetate co-treated with Ionomycin] results in decreased expression of RIN2 mRNA (PMID 25613284)
- [Tetradecanoylphorbol Acetate co-treated with Ionomycin] affects the expression of RIN3 mRNA (PMID 25613284)
- [Tetradecanoylphorbol Acetate co-treated with Ionomycin] results in decreased expression of RING1 mRNA (PMID 25613284)
- [Tetradecanoylphorbol Acetate co-treated with Ionomycin] results in decreased expression of RINL mRNA (PMID 25613284)
- [Tetradecanoylphorbol Acetate co-treated with Ionomycin] results in increased expression of RINT1 mRNA (PMID 25613284)
- [Tetradecanoylphorbol Acetate co-treated with Ionomycin] results in increased expression of RIOK1 mRNA (PMID 25613284)
- [Tetradecanoylphorbol Acetate co-treated with Ionomycin] results in increased expression of RIOK2 mRNA (PMID 25613284)
- [Tetradecanoylphorbol Acetate co-treated with Ionomycin] results in increased expression of RIOX2 mRNA (PMID 25613284)
- [Tetradecanoylphorbol Acetate co-treated with Ionomycin] results in increased expression of RIPK2 mRNA (PMID 25613284)
- [Tetradecanoylphorbol Acetate co-treated with Ionomycin] results in decreased expression of RIPOR1 mRNA (PMID 25613284)
- [Tetradecanoylphorbol Acetate co-treated with Ionomycin] results in decreased expression of RIPOR2 mRNA (PMID 25613284)
- [Tetradecanoylphorbol Acetate co-treated with Ionomycin] results in decreased expression of RIPPLY1 mRNA (PMID 25613284)
- [Tetradecanoylphorbol Acetate co-treated with Ionomycin] results in decreased expression of RLA-DMB mRNA (PMID 25613284)
- [Tetradecanoylphorbol Acetate co-treated with Ionomycin] results in decreased expression of RLA-DRB1 mRNA (PMID 25613284)
- [Tetradecanoylphorbol Acetate co-treated with Ionomycin] results in increased expression of RLN1 mRNA (PMID 25613284)
- [Tetradecanoylphorbol Acetate co-treated with Ionomycin] affects the expression of RMDN1 mRNA (PMID 25613284)
- [Tetradecanoylphorbol Acetate co-treated with Ionomycin] results in increased expression of RMDN3 mRNA (PMID 25613284)
- [Tetradecanoylphorbol Acetate co-treated with Ionomycin] results in increased expression of RMI2 mRNA (PMID 25613284)
- [Tetradecanoylphorbol Acetate co-treated with Ionomycin] results in decreased expression of RNASE6 mRNA (PMID 25613284)
- [Tetradecanoylphorbol Acetate co-treated with Ionomycin] results in increased expression of RNASEH2B mRNA (PMID 25613284)
- [Tetradecanoylphorbol Acetate co-treated with Ionomycin] affects the expression of RNASEK mRNA (PMID 25613284)
- [Tetradecanoylphorbol Acetate co-treated with Ionomycin] results in decreased expression of RND1 mRNA (PMID 25613284)
- [Tetradecanoylphorbol Acetate co-treated with Ionomycin] affects the expression of RND3 mRNA (PMID 25613284)
- [Tetradecanoylphorbol Acetate co-treated with Ionomycin] results in decreased expression of RNF10 mRNA (PMID 25613284)
- [Tetradecanoylphorbol Acetate co-treated with Ionomycin] results in decreased expression of RNF103 mRNA (PMID 25613284)
- [Tetradecanoylphorbol Acetate co-treated with Ionomycin] results in decreased expression of RNF121 mRNA (PMID 25613284)
- [Tetradecanoylphorbol Acetate co-treated with Ionomycin] results in increased expression of RNF122 mRNA (PMID 25613284)
- [Tetradecanoylphorbol Acetate co-treated with Ionomycin] results in decreased expression of RNF125 mRNA (PMID 25613284)
- [Tetradecanoylphorbol Acetate co-treated with Ionomycin] results in decreased expression of RNF128 mRNA (PMID 25613284)
- [Tetradecanoylphorbol Acetate co-treated with Ionomycin] results in decreased expression of RNF13 mRNA (PMID 25613284)
- [Tetradecanoylphorbol Acetate co-treated with Ionomycin] results in decreased expression of RNF130 mRNA (PMID 25613284)
- [Tetradecanoylphorbol Acetate co-treated with Ionomycin] results in decreased expression of RNF135 mRNA (PMID 25613284)
- [Tetradecanoylphorbol Acetate co-treated with Ionomycin] results in increased expression of RNF138 mRNA (PMID 25613284)
- [Tetradecanoylphorbol Acetate co-treated with Ionomycin] results in decreased expression of RNF144A mRNA (PMID 25613284)
- [Tetradecanoylphorbol Acetate co-treated with Ionomycin] results in decreased expression of RNF144B mRNA (PMID 25613284)
- [Tetradecanoylphorbol Acetate co-treated with Ionomycin] results in decreased expression of RNF145 mRNA (PMID 25613284)
- [Tetradecanoylphorbol Acetate co-treated with Ionomycin] affects the expression of RNF149 mRNA (PMID 25613284)
- [Tetradecanoylphorbol Acetate co-treated with Ionomycin] results in decreased expression of RNF167 mRNA (PMID 25613284)
- [Tetradecanoylphorbol Acetate co-treated with Ionomycin] results in increased expression of RNF168 mRNA (PMID 25613284)
- [Tetradecanoylphorbol Acetate co-treated with Ionomycin] results in increased expression of RNF19A mRNA (PMID 25613284)
- [Tetradecanoylphorbol Acetate co-treated with Ionomycin] affects the expression of RNF19B mRNA (PMID 25613284)
- [Tetradecanoylphorbol Acetate co-treated with Ionomycin] results in decreased expression of RNF212B mRNA (PMID 25613284)
- [Tetradecanoylphorbol Acetate co-treated with Ionomycin] results in decreased expression of RNF216 mRNA (PMID 25613284)
- [Tetradecanoylphorbol Acetate co-treated with Ionomycin] affects the expression of RNF217 mRNA (PMID 25613284)
- [Tetradecanoylphorbol Acetate co-treated with Ionomycin] results in decreased expression of RNF31 mRNA (PMID 25613284)
- [Tetradecanoylphorbol Acetate co-treated with Ionomycin] results in decreased expression of RNF39 mRNA (PMID 25613284)
- [Tetradecanoylphorbol Acetate co-treated with Ionomycin] results in decreased expression of RNF5 mRNA (PMID 25613284)
- [Tetradecanoylphorbol Acetate co-treated with Ionomycin] results in increased expression of RNF6 mRNA (PMID 25613284)
- [Tetradecanoylphorbol Acetate co-treated with Ionomycin] results in decreased expression of ROCK1 mRNA (PMID 25613284)
- [Tetradecanoylphorbol Acetate co-treated with Ionomycin] results in increased expression of ROCK2 mRNA (PMID 25613284)
- [Tetradecanoylphorbol Acetate co-treated with Ionomycin] results in decreased expression of ROGDI mRNA (PMID 25613284)
- [Tetradecanoylphorbol Acetate co-treated with Ionomycin] results in increased expression of ROMO1 mRNA (PMID 25613284)
- [Tetradecanoylphorbol Acetate co-treated with Ionomycin] results in decreased expression of RORA mRNA (PMID 25613284)
- [Tetradecanoylphorbol Acetate co-treated with Ionomycin] results in increased expression of RORB mRNA (PMID 25613284)
- [Tetradecanoylphorbol Acetate co-treated with Ionomycin] results in decreased expression of RP2 mRNA (PMID 25613284)
- [Tetradecanoylphorbol Acetate co-treated with Ionomycin] affects the expression of RPA1 mRNA (PMID 25613284)
- [Tetradecanoylphorbol Acetate co-treated with Ionomycin] results in increased expression of RPA3 mRNA (PMID 25613284)
- [Tetradecanoylphorbol Acetate co-treated with Ionomycin] results in increased expression of RPAIN mRNA (PMID 25613284)
- [Tetradecanoylphorbol Acetate co-treated with Ionomycin] results in increased expression of RPE mRNA (PMID 25613284)
- [Tetradecanoylphorbol Acetate co-treated with Ionomycin] results in increased expression of RPF2 mRNA (PMID 25613284)
- [Tetradecanoylphorbol Acetate co-treated with Ionomycin] results in decreased expression of RPL10 mRNA (PMID 25613284)
- [Tetradecanoylphorbol Acetate co-treated with Ionomycin] results in increased expression of RPL10A mRNA (PMID 25613284)
- [Tetradecanoylphorbol Acetate co-treated with Ionomycin] results in increased expression of RPL11 mRNA (PMID 25613284)
- [Tetradecanoylphorbol Acetate co-treated with Ionomycin] results in increased expression of RPL14 mRNA (PMID 25613284)
- [Tetradecanoylphorbol Acetate co-treated with Ionomycin] results in increased expression of RPL18 mRNA (PMID 25613284)
- [Tetradecanoylphorbol Acetate co-treated with Ionomycin] results in increased expression of RPL21 mRNA (PMID 25613284)
- [Tetradecanoylphorbol Acetate co-treated with Ionomycin] results in increased expression of RPL22 mRNA (PMID 25613284)
- [Tetradecanoylphorbol Acetate co-treated with Ionomycin] results in increased expression of RPL23 mRNA (PMID 25613284)
- [Tetradecanoylphorbol Acetate co-treated with Ionomycin] results in increased expression of RPL26L1 mRNA (PMID 25613284)
- [Tetradecanoylphorbol Acetate co-treated with Ionomycin] results in increased expression of RPL27 mRNA (PMID 25613284)
- [Tetradecanoylphorbol Acetate co-treated with Ionomycin] results in increased expression of RPL36AL mRNA (PMID 25613284)
- [Tetradecanoylphorbol Acetate co-treated with Ionomycin] results in increased expression of RPL37A mRNA (PMID 25613284)
- [Tetradecanoylphorbol Acetate co-treated with Ionomycin] results in increased expression of RPL39 mRNA (PMID 25613284)
- [Tetradecanoylphorbol Acetate co-treated with Ionomycin] results in increased expression of RPL8 mRNA (PMID 25613284)
- [Tetradecanoylphorbol Acetate co-treated with Ionomycin] results in decreased expression of RPN1 mRNA (PMID 25613284)
- [Tetradecanoylphorbol Acetate co-treated with Ionomycin] results in increased expression of RPP14 mRNA (PMID 25613284)
- [Tetradecanoylphorbol Acetate co-treated with Ionomycin] results in increased expression of RPP30 mRNA (PMID 25613284)
- [Tetradecanoylphorbol Acetate co-treated with Ionomycin] results in increased expression of RPP40 mRNA (PMID 25613284)
- [Tetradecanoylphorbol Acetate co-treated with Ionomycin] results in decreased expression of RPRD2 mRNA (PMID 25613284)
- [Tetradecanoylphorbol Acetate co-treated with Ionomycin] results in increased expression of RPS16 mRNA (PMID 25613284)
- [Tetradecanoylphorbol Acetate co-treated with Ionomycin] results in increased expression of RPS19BP1 mRNA (PMID 25613284)
- [Tetradecanoylphorbol Acetate co-treated with Ionomycin] results in increased expression of RPS24 mRNA (PMID 25613284)
- [Tetradecanoylphorbol Acetate co-treated with Ionomycin] results in increased expression of RPS25 mRNA (PMID 25613284)
- [Tetradecanoylphorbol Acetate co-treated with Ionomycin] results in increased expression of RPS27 mRNA (PMID 25613284)
- [Tetradecanoylphorbol Acetate co-treated with Ionomycin] results in increased expression of RPS3A mRNA (PMID 25613284)
- [Tetradecanoylphorbol Acetate co-treated with Ionomycin] results in increased expression of RPS4X mRNA (PMID 25613284)
- [Tetradecanoylphorbol Acetate co-treated with Ionomycin] results in decreased expression of RPS6KA1 mRNA (PMID 25613284)
- [Tetradecanoylphorbol Acetate co-treated with Ionomycin] affects the expression of RPS6KA3 mRNA (PMID 25613284)
- [Tetradecanoylphorbol Acetate co-treated with Ionomycin] results in increased expression of RPS6KA5 mRNA (PMID 25613284)
- [Tetradecanoylphorbol Acetate co-treated with Ionomycin] results in increased expression of RPS8 mRNA (PMID 25613284)
- [Tetradecanoylphorbol Acetate co-treated with Ionomycin] results in increased expression of RRAD mRNA (PMID 25613284)
- [Tetradecanoylphorbol Acetate co-treated with Ionomycin] affects the expression of RRAGC mRNA (PMID 25613284)
- [Tetradecanoylphorbol Acetate co-treated with Ionomycin] results in decreased expression of RRAGD mRNA (PMID 25613284)
- [Tetradecanoylphorbol Acetate co-treated with Ionomycin] results in increased expression of RRAS2 mRNA (PMID 25613284)
- [Tetradecanoylphorbol Acetate co-treated with Ionomycin] results in increased expression of RRM1 mRNA (PMID 25613284)
- [Tetradecanoylphorbol Acetate co-treated with Ionomycin] results in increased expression of RRM2 mRNA (PMID 25613284)
- [Tetradecanoylphorbol Acetate co-treated with Ionomycin] results in increased expression of RRM2B mRNA (PMID 25613284)
- [Tetradecanoylphorbol Acetate co-treated with Ionomycin] results in increased expression of RRN3 mRNA (PMID 25613284)
- [Tetradecanoylphorbol Acetate co-treated with Ionomycin] results in increased expression of RRP12 mRNA (PMID 25613284)
- [Tetradecanoylphorbol Acetate co-treated with Ionomycin] results in increased expression of RRP8 mRNA (PMID 25613284)
- [Tetradecanoylphorbol Acetate co-treated with Ionomycin] results in increased expression of RRP9 mRNA (PMID 25613284)
- [Tetradecanoylphorbol Acetate co-treated with Ionomycin] results in increased expression of RRS1 mRNA (PMID 25613284)
- [Tetradecanoylphorbol Acetate co-treated with Ionomycin] results in decreased expression of RSAD2 mRNA (PMID 25613284)
- [Tetradecanoylphorbol Acetate co-treated with Ionomycin] results in increased expression of RSL1D1 mRNA (PMID 25613284)
- [Tetradecanoylphorbol Acetate co-treated with Ionomycin] results in increased expression of RSL24D1 mRNA (PMID 25613284)
- [Tetradecanoylphorbol Acetate co-treated with Ionomycin] affects the expression of RSRC1 mRNA (PMID 25613284)
- [Tetradecanoylphorbol Acetate co-treated with Ionomycin] results in decreased expression of RSU1 mRNA (PMID 25613284)
- [Tetradecanoylphorbol Acetate co-treated with Ionomycin] results in increased expression of RTCA mRNA (PMID 25613284)
- [Tetradecanoylphorbol Acetate co-treated with Ionomycin] results in decreased expression of RTN3 mRNA (PMID 25613284)
- [Tetradecanoylphorbol Acetate co-treated with Ionomycin] results in increased expression of RTN4 mRNA (PMID 25613284)
- [Tetradecanoylphorbol Acetate co-treated with Ionomycin] affects the expression of RTN4IP1 mRNA (PMID 25613284)
- [Tetradecanoylphorbol Acetate co-treated with Ionomycin] affects the expression of RTTN mRNA (PMID 25613284)
- [Tetradecanoylphorbol Acetate co-treated with Ionomycin] results in decreased expression of RUBCN mRNA (PMID 25613284)
- [Tetradecanoylphorbol Acetate co-treated with Ionomycin] results in decreased expression of RUFY1 mRNA (PMID 25613284)
- [Tetradecanoylphorbol Acetate co-treated with Ionomycin] results in decreased expression of RUNDC1 mRNA (PMID 25613284)
- [Tetradecanoylphorbol Acetate co-treated with Ionomycin] results in decreased expression of RUNX2 mRNA (PMID 25613284)
- [Tetradecanoylphorbol Acetate co-treated with Ionomycin] affects the expression of RUSC2 mRNA (PMID 25613284)
- [Tetradecanoylphorbol Acetate co-treated with Ionomycin] results in increased expression of RUVBL1 mRNA (PMID 25613284)
- [Tetradecanoylphorbol Acetate co-treated with Ionomycin] results in increased expression of RUVBL2 mRNA (PMID 25613284)
- [Tetradecanoylphorbol Acetate co-treated with Ionomycin] results in increased expression of RWDD2A mRNA (PMID 25613284)
- [Tetradecanoylphorbol Acetate co-treated with Ionomycin] results in decreased expression of RWDD3 mRNA (PMID 25613284)
- [Tetradecanoylphorbol Acetate co-treated with Ionomycin] affects the expression of RYBP mRNA (PMID 25613284)
- [Tetradecanoylphorbol Acetate co-treated with Ionomycin] results in decreased expression of RYR1 mRNA (PMID 25613284)
- [Tetradecanoylphorbol Acetate co-treated with Ionomycin] results in decreased expression of S100A10 mRNA (PMID 25613284)
- [Tetradecanoylphorbol Acetate co-treated with Ionomycin] results in decreased expression of S100A11 mRNA (PMID 25613284)
- [Tetradecanoylphorbol Acetate co-treated with Ionomycin] results in decreased expression of S100A12 mRNA (PMID 25613284)
- [Tetradecanoylphorbol Acetate co-treated with Ionomycin] results in decreased expression of S100A3 mRNA (PMID 25613284)
- [Tetradecanoylphorbol Acetate co-treated with Ionomycin] results in decreased expression of S100A5 mRNA (PMID 25613284)
- [Tetradecanoylphorbol Acetate co-treated with Ionomycin] results in decreased expression of S100A6 mRNA (PMID 25613284)
- [Tetradecanoylphorbol Acetate co-treated with Ionomycin] results in decreased expression of S100A8 mRNA (PMID 25613284)
- [Tetradecanoylphorbol Acetate co-treated with Ionomycin] results in decreased expression of S100A9 mRNA (PMID 25613284)
- [Tetradecanoylphorbol Acetate co-treated with Ionomycin] results in decreased expression of S1PR2 mRNA (PMID 25613284)
- [Tetradecanoylphorbol Acetate co-treated with Ionomycin] results in increased expression of SAAL1 mRNA (PMID 25613284)
- [Tetradecanoylphorbol Acetate co-treated with Ionomycin] results in decreased expression of SAG mRNA (PMID 25613284)
- [Tetradecanoylphorbol Acetate co-treated with Ionomycin] results in decreased expression of SALL3 mRNA (PMID 25613284)
- [Tetradecanoylphorbol Acetate co-treated with Ionomycin] results in decreased expression of SAMD3 mRNA (PMID 25613284)
- [Tetradecanoylphorbol Acetate co-treated with Ionomycin] results in increased expression of SAMD4A mRNA (PMID 25613284)
- [Tetradecanoylphorbol Acetate co-treated with Ionomycin] results in decreased expression of SAMHD1 mRNA (PMID 25613284)
- [Tetradecanoylphorbol Acetate co-treated with Ionomycin] results in increased expression of SANBR mRNA (PMID 25613284)
- [Tetradecanoylphorbol Acetate co-treated with Ionomycin] results in decreased expression of SAP130 mRNA (PMID 25613284)
- [Tetradecanoylphorbol Acetate co-treated with Ionomycin] results in increased expression of SAP18 mRNA (PMID 25613284)
- [Tetradecanoylphorbol Acetate co-treated with Ionomycin] affects the expression of SAP30 mRNA (PMID 25613284)
- [Tetradecanoylphorbol Acetate co-treated with Ionomycin] results in increased expression of SAP30BP mRNA (PMID 25613284)
- [Tetradecanoylphorbol Acetate co-treated with Ionomycin] results in increased expression of SAR1A mRNA (PMID 25613284)
- [Tetradecanoylphorbol Acetate co-treated with Ionomycin] results in increased expression of SARNP mRNA (PMID 25613284)
- [Tetradecanoylphorbol Acetate co-treated with Ionomycin] results in decreased expression of SARS2 mRNA (PMID 25613284)
- [Tetradecanoylphorbol Acetate co-treated with Ionomycin] results in increased expression of SART3 mRNA (PMID 25613284)
- [Tetradecanoylphorbol Acetate co-treated with Ionomycin] results in decreased expression of SASH1 mRNA (PMID 25613284)
- [Tetradecanoylphorbol Acetate co-treated with Ionomycin] results in decreased expression of SAT1 mRNA (PMID 25613284)
- [Tetradecanoylphorbol Acetate co-treated with Ionomycin] results in decreased expression of SAT2 mRNA (PMID 25613284)
- [Tetradecanoylphorbol Acetate co-treated with Ionomycin] affects the expression of SATB1 mRNA (PMID 25613284)
- [Tetradecanoylphorbol Acetate co-treated with Ionomycin] results in increased expression of SBDS mRNA (PMID 25613284)
- [Tetradecanoylphorbol Acetate co-treated with Ionomycin] results in increased expression of SCAF4 mRNA (PMID 25613284)
- [Tetradecanoylphorbol Acetate co-treated with Ionomycin] results in decreased expression of SCAF8 mRNA (PMID 25613284)
- [Tetradecanoylphorbol Acetate co-treated with Ionomycin] results in decreased expression of SCAMP2 mRNA (PMID 25613284)
- [Tetradecanoylphorbol Acetate co-treated with Ionomycin] results in decreased expression of SCARB2 mRNA (PMID 25613284)
- [Tetradecanoylphorbol Acetate co-treated with Ionomycin] results in decreased expression of SCARF1 mRNA (PMID 25613284)
- [Tetradecanoylphorbol Acetate co-treated with Ionomycin] results in decreased expression of SCCPDH mRNA (PMID 25613284)
- [Tetradecanoylphorbol Acetate co-treated with Ionomycin] results in decreased expression of SCFD1 mRNA (PMID 25613284)
- [Tetradecanoylphorbol Acetate co-treated with Ionomycin] results in increased expression of SCG3 mRNA (PMID 25613284)
- [Tetradecanoylphorbol Acetate co-treated with Ionomycin] results in increased expression of SCLY mRNA (PMID 25613284)
- [Tetradecanoylphorbol Acetate co-treated with Ionomycin] results in increased expression of SCML1 mRNA (PMID 25613284)
- [Tetradecanoylphorbol Acetate co-treated with Ionomycin] results in decreased expression of SCN1B mRNA (PMID 25613284)
- [Tetradecanoylphorbol Acetate co-treated with Ionomycin] results in decreased expression of SCP2 mRNA (PMID 25613284)
- [Tetradecanoylphorbol Acetate co-treated with Ionomycin] results in decreased expression of SCPEP1 mRNA (PMID 25613284)
- [Tetradecanoylphorbol Acetate co-treated with Ionomycin] results in increased expression of SCUBE1 mRNA (PMID 25613284)
- [Tetradecanoylphorbol Acetate co-treated with Ionomycin] results in decreased expression of SCUBE2 mRNA (PMID 25613284)
- [Tetradecanoylphorbol Acetate co-treated with Ionomycin] results in decreased expression of SDC1 mRNA (PMID 25613284)
- [Tetradecanoylphorbol Acetate co-treated with Ionomycin] results in decreased expression of SDCCAG8 mRNA (PMID 25613284)
- [Tetradecanoylphorbol Acetate co-treated with Ionomycin] affects the expression of SDF2 mRNA (PMID 25613284)
- [Tetradecanoylphorbol Acetate co-treated with Ionomycin] results in increased expression of SDHAF3 mRNA (PMID 25613284)
- [Tetradecanoylphorbol Acetate co-treated with Ionomycin] results in decreased expression of SDSL mRNA (PMID 25613284)
- [Tetradecanoylphorbol Acetate co-treated with Ionomycin] results in decreased expression of SEC24C mRNA (PMID 25613284)
- [Tetradecanoylphorbol Acetate co-treated with Ionomycin] results in increased expression of SEC61G mRNA (PMID 25613284)
- [Tetradecanoylphorbol Acetate co-treated with Ionomycin] results in increased expression of SELENOI mRNA (PMID 25613284)
- [Tetradecanoylphorbol Acetate co-treated with Ionomycin] results in increased expression of SELENOK mRNA (PMID 25613284)
- [Tetradecanoylphorbol Acetate co-treated with Ionomycin] results in decreased expression of SELENOS mRNA (PMID 25613284)
- [Tetradecanoylphorbol Acetate co-treated with Ionomycin] results in decreased expression of SELL mRNA (PMID 25613284)
- [Tetradecanoylphorbol Acetate co-treated with Ionomycin] results in decreased expression of SEMA3C mRNA (PMID 25613284)
- [Tetradecanoylphorbol Acetate co-treated with Ionomycin] results in decreased expression of SEMA4A mRNA (PMID 25613284)
- [Tetradecanoylphorbol Acetate co-treated with Ionomycin] results in decreased expression of SEMA4B mRNA (PMID 25613284)
- [Tetradecanoylphorbol Acetate co-treated with Ionomycin] results in decreased expression of SEMA4C mRNA (PMID 25613284)
- [Tetradecanoylphorbol Acetate co-treated with Ionomycin] results in decreased expression of SEMA4F mRNA (PMID 25613284)
- [Tetradecanoylphorbol Acetate co-treated with Ionomycin] results in increased expression of SENP2 mRNA (PMID 25613284)
- [Tetradecanoylphorbol Acetate co-treated with Ionomycin] results in increased expression of SENP3 mRNA (PMID 25613284)
- [Tetradecanoylphorbol Acetate co-treated with Ionomycin] results in decreased expression of SENP7 mRNA (PMID 25613284)
- [Tetradecanoylphorbol Acetate co-treated with Ionomycin] results in increased expression of SEPHS1 mRNA (PMID 25613284)
- [Tetradecanoylphorbol Acetate co-treated with Ionomycin] results in decreased expression of SERAC1 mRNA (PMID 25613284)
- [Tetradecanoylphorbol Acetate co-treated with Ionomycin] results in increased expression of SERBP1 mRNA (PMID 25613284)
- [Tetradecanoylphorbol Acetate co-treated with Ionomycin] results in decreased expression of SERINC1 mRNA (PMID 25613284)
- [Tetradecanoylphorbol Acetate co-treated with Ionomycin] results in decreased expression of SERINC3 mRNA (PMID 25613284)
- [Tetradecanoylphorbol Acetate co-treated with Ionomycin] affects the expression of SERINC5 mRNA (PMID 25613284)
- [Tetradecanoylphorbol Acetate co-treated with Ionomycin] results in increased expression of SERPINA9 mRNA (PMID 25613284)
- [Tetradecanoylphorbol Acetate co-treated with Ionomycin] results in decreased expression of SERPINB1 mRNA (PMID 25613284)
- [Tetradecanoylphorbol Acetate co-treated with Ionomycin] results in decreased expression of SERPINB10 mRNA (PMID 25613284)
- [Tetradecanoylphorbol Acetate co-treated with Ionomycin] results in decreased expression of SERPINB2 mRNA (PMID 25613284)
- [Tetradecanoylphorbol Acetate co-treated with Ionomycin] affects the expression of SERPINB6 mRNA (PMID 25613284)
- [Tetradecanoylphorbol Acetate co-treated with Ionomycin] results in decreased expression of SERPINB8 mRNA (PMID 25613284)
- [Tetradecanoylphorbol Acetate co-treated with Ionomycin] results in decreased expression of SERPINB9 mRNA (PMID 25613284)
- [Tetradecanoylphorbol Acetate co-treated with Ionomycin] results in decreased expression of SERPINE1 mRNA (PMID 25613284)
- [Tetradecanoylphorbol Acetate co-treated with Ionomycin] results in increased expression of SERPINE2 mRNA (PMID 25613284)
- [Tetradecanoylphorbol Acetate co-treated with Ionomycin] results in decreased expression of SERPINF2 mRNA (PMID 25613284)
- [Tetradecanoylphorbol Acetate co-treated with Ionomycin] results in increased expression of SERPING1 mRNA (PMID 25613284)
- [Tetradecanoylphorbol Acetate co-treated with Ionomycin] results in increased expression of SERTAD2 mRNA (PMID 25613284)
- [Tetradecanoylphorbol Acetate co-treated with Ionomycin] results in decreased expression of SERTAD3 mRNA (PMID 25613284)
- [Tetradecanoylphorbol Acetate co-treated with Ionomycin] results in decreased expression of SESN1 mRNA (PMID 25613284)
- [Tetradecanoylphorbol Acetate co-treated with Ionomycin] results in increased expression of SESN2 mRNA (PMID 25613284)
- [Tetradecanoylphorbol Acetate co-treated with Ionomycin] results in decreased expression of SESN3 mRNA (PMID 25613284)
- [Tetradecanoylphorbol Acetate co-treated with Ionomycin] results in increased expression of SET mRNA (PMID 25613284)
- [Tetradecanoylphorbol Acetate co-treated with Ionomycin] results in decreased expression of SETBP1 mRNA (PMID 25613284)
- [Tetradecanoylphorbol Acetate co-treated with Ionomycin] results in decreased expression of SETD1B mRNA (PMID 25613284)
- [Tetradecanoylphorbol Acetate co-treated with Ionomycin] results in decreased expression of SETD4 mRNA (PMID 25613284)
- [Tetradecanoylphorbol Acetate co-treated with Ionomycin] results in decreased expression of SETD5 mRNA (PMID 25613284)
- [Tetradecanoylphorbol Acetate co-treated with Ionomycin] results in increased expression of SETD6 mRNA (PMID 25613284)
- [Tetradecanoylphorbol Acetate co-treated with Ionomycin] results in decreased expression of SEZ6L mRNA (PMID 25613284)
- [Tetradecanoylphorbol Acetate co-treated with Ionomycin] results in increased expression of SF3B3 mRNA (PMID 25613284)
- [Tetradecanoylphorbol Acetate co-treated with Ionomycin] results in increased expression of SF3B5 mRNA (PMID 25613284)
- [Tetradecanoylphorbol Acetate co-treated with Ionomycin] affects the expression of SFI1 mRNA (PMID 25613284)
- [Tetradecanoylphorbol Acetate co-treated with Ionomycin] results in increased expression of SFMBT1 mRNA (PMID 25613284)
- [Tetradecanoylphorbol Acetate co-treated with Ionomycin] results in increased expression of SFPQ mRNA (PMID 25613284)
- [Tetradecanoylphorbol Acetate co-treated with Ionomycin] results in increased expression of SFR1 mRNA (PMID 25613284)
- [Tetradecanoylphorbol Acetate co-treated with Ionomycin] results in decreased expression of SFTPD mRNA (PMID 25613284)
- [Tetradecanoylphorbol Acetate co-treated with Ionomycin] results in increased expression of SFXN1 mRNA (PMID 25613284)
- [Tetradecanoylphorbol Acetate co-treated with Ionomycin] results in decreased expression of SFXN3 mRNA (PMID 25613284)
- [Tetradecanoylphorbol Acetate co-treated with Ionomycin] results in increased expression of SGK1 mRNA (PMID 25613284)
- [Tetradecanoylphorbol Acetate co-treated with Ionomycin] results in increased expression of SGK2 mRNA (PMID 25613284)
- [Tetradecanoylphorbol Acetate co-treated with Ionomycin] results in decreased expression of SGMS1 mRNA (PMID 25613284)
- [Tetradecanoylphorbol Acetate co-treated with Ionomycin] affects the expression of SGMS2 mRNA (PMID 25613284)
- [Tetradecanoylphorbol Acetate co-treated with Ionomycin] results in increased expression of SGO1 mRNA (PMID 25613284)
- [Tetradecanoylphorbol Acetate co-treated with Ionomycin] affects the expression of SGO2 mRNA (PMID 25613284)
- [Tetradecanoylphorbol Acetate co-treated with Ionomycin] results in decreased expression of SGPL1 mRNA (PMID 25613284)
- [Tetradecanoylphorbol Acetate co-treated with Ionomycin] results in decreased expression of SGTB mRNA (PMID 25613284)
- [Tetradecanoylphorbol Acetate co-treated with Ionomycin] results in decreased expression of SH2B2 mRNA (PMID 25613284)
- [Tetradecanoylphorbol Acetate co-treated with Ionomycin] affects the expression of SH2B3 mRNA (PMID 25613284)
- [Tetradecanoylphorbol Acetate co-treated with Ionomycin] results in decreased expression of SH2D1A mRNA (PMID 25613284)
- [Tetradecanoylphorbol Acetate co-treated with Ionomycin] results in increased expression of SH2D1B mRNA (PMID 25613284)
- [Tetradecanoylphorbol Acetate co-treated with Ionomycin] results in increased expression of SH2D2A mRNA (PMID 25613284)
- [Tetradecanoylphorbol Acetate co-treated with Ionomycin] results in decreased expression of SH2D5 mRNA (PMID 25613284)
- [Tetradecanoylphorbol Acetate co-treated with Ionomycin] results in decreased expression of SH3BGRL mRNA (PMID 25613284)
- [Tetradecanoylphorbol Acetate co-treated with Ionomycin] results in decreased expression of SH3BGRL2 mRNA (PMID 25613284)
- [Tetradecanoylphorbol Acetate co-treated with Ionomycin] results in decreased expression of SH3BGRL3 mRNA (PMID 25613284)
- [Tetradecanoylphorbol Acetate co-treated with Ionomycin] results in decreased expression of SH3BP5 mRNA (PMID 25613284)
- [Tetradecanoylphorbol Acetate co-treated with Ionomycin] results in decreased expression of SH3D19 mRNA (PMID 25613284)
- [Tetradecanoylphorbol Acetate co-treated with Ionomycin] results in increased expression of SH3KBP1 mRNA (PMID 25613284)
- [Tetradecanoylphorbol Acetate co-treated with Ionomycin] results in decreased expression of SH3PXD2B mRNA (PMID 25613284)
